Posttranscriptional Regulation of Insulin Resistance: Implications for Metabolic Diseases
Posttranscriptional Regulation of Insulin Resistance: Implications for Metabolic Diseases. Ana Pérez-García, et al. Biomolecules. 2022 Feb;12(2):208. PMC8961590, F1

miRNA and RBP regulation of insulin signaling in metabolic diseases. (A) Schematic overview of miRNAs and RBPs involved in the regulation of the insulin signaling pathway. (B) Cooperation between RBPs and miRNAs. (C) General view of microRNA biogenesis. RBPs are represented in bold and miRNAs are represented in red. Black arrows represent activation processes and red lines represent inhibition processes. Note that the target genes showed in the figure are those validated experimentally, but these genes can be also modulated by other miRNAs and the miRNAs highlighted can regulate other genes that do not appear in the figure.

Text mining of the figure suggests these Homo sapiens genes: MIR802, GSK3B, LIN28A, PTEN, HNRNPK, MTOR, INSR, IRS2, IRS1, DROSHA, DGCR8, RBFOX1, RBFOX2
